# Cilengitide (USAN/INN)
KEGG drug D03497

## Properties
  Formula: C27H40N8O7
  Exact mass: 588.3020
  Mol weight: 588.66

## Efficacy
  Angiogenesis inhibitor, Integrin antagonist

## Targets
  ITGAV-ITGB3/ITGB5

## Pathways of the targets
  Focal adhesion (hsa04510)
  ECM-receptor interaction (hsa04512)
  Cell adhesion molecule (CAM) interaction (hsa04514)
  Hematopoietic cell lineage (hsa04640)
  Regulation of actin cytoskeleton (hsa04810)

## Classification
  Target-based classification of drugs > Cell surface molecules and ligands > Cell adhesion molecules: other families > Integrins > ITGAV-ITGB3/ITGB5

## Cross-references
  CAS: 188968-51-6
  PubChem: 17397633
  ChEBI: 177833
  LigandBox: D03497
  J-GLOBAL: J2.397.126G
